Aromatic compound metabolism in Petunia hybrida (Petunia)

Class: Aromatic compound metabolism

Member: S-adenosyl-L-methionine:benzoic acid/salicylic acid carboxyl methyltransferase 1, gene BSMT1, UniProt Q84UB5, EC 2.1.1.273, 2.1.1.274
  benzoate + S-adenosyl-L-methionine => methyl benzoate + S-adenosyl-L-homocysteine [RHEA:36099] PMID:14630969
  salicylate + S-adenosyl-L-methionine => methyl salicylate + S-adenosyl-L-homocysteine [RHEA:36095] PMID:14630969
  Evidence for the pathway: experimental (PMID:14630969)
Member: S-adenosyl-L-methionine:benzoic acid/salicylic acid carboxyl methyltransferase 2, gene BSMT2, UniProt Q84UB4, EC 2.1.1.273, 2.1.1.274
  benzoate + S-adenosyl-L-methionine => methyl benzoate + S-adenosyl-L-homocysteine [RHEA:36099] PMID:14630969
  salicylate + S-adenosyl-L-methionine => methyl salicylate + S-adenosyl-L-homocysteine [RHEA:36095] PMID:14630969
  Function: Converts benzoic acid into the volatile ester methyl benzoates (PubMed:14630969). This scent, mostly produced in a rhythmical, diurnal manner, attracts the pollinators (PubMed:14630969).
  Evidence for the pathway: experimental (PMID:14630969)
Member: S-adenosyl-L-methionine:benzoic acid/salicylic acid carboxyl methyltransferase 3, gene BSMT3, UniProt A4ZDG8, EC 2.1.1.273
  benzoate + S-adenosyl-L-methionine => methyl benzoate + S-adenosyl-L-homocysteine [RHEA:36099]
  Evidence for the pathway: by similarity
Member: 3-ketoacyl CoA thiolase 1, peroxisomal, gene KAT1, UniProt C8YNG6, EC 2.3.1.16
  an acyl-CoA + acetyl-CoA = a 3-oxoacyl-CoA + CoA [RHEA:21564] PMID:19659733
  Location: Peroxisome
  Evidence for the pathway: experimental (PMID:19659733)
